Nitrogen metabolism in an organism that the file does not name
Subsystem of OptFlux repository model iCyp752, a genome-scale metabolic model of an organism that the file does not name. It holds 4 reactions and 6 genes.
The model file names no subsystems; reactions are grouped by the subsystem or pathway that their identifiers have in BiGG, VMH, KEGG or MetaCyc, so a group may be only a fragment of its pathway.

1. Nitrite:ferredoxin oxidoreductase (rxn05894), EC 1.7.7.2
   2 H+ + 2 Reduced ferredoxin + Nitrate -> H2O + 2 Oxidized ferredoxin + Nitrite  (cytosol)
   Genes: PCC8801_2463

2. Ammonia:ferredoxin oxidoreductase (rxn05893), EC 1.7.7.1
   8 H+ + 6 Reduced ferredoxin + Nitrite -> 2 H2O + NH3 + 6 Oxidized ferredoxin  (cytosol)
   Genes: PCC8801_2468

3. reduced ferredoxin:dinitrogen oxidoreductase (ATP-hydrolysing) (rxn06874), EC 1.18.6.1
   16 H2O + 16 ATP + 8 Reduced ferredoxin + N2 -> 2 NH3 + 6 H+ + 16 ADP + 16 Phosphate + 8 Oxidized ferredoxin + H2  (cytosol)
   Genes: PCC8801_1787 and PCC8801_1785 and PCC8801_1786

4. ATP:carbamate phosphotransferase (rxn01016), EC 2.7.2.2
   H+ + ATP + Carbamate <-> ADP + Carbamoylphosphate  (cytosol)
   Genes: PCC8801_2359

Genes: PCC8801_2468, PCC8801_2463, PCC8801_1787, PCC8801_1785, PCC8801_1786, PCC8801_2359